TGR5-mediated anti-inflammatory signalling
Computational Identification of Triphala-Derived Sterol Compounds as Putative Agonists of the Human Takeda G Protein-Coupled Receptor (TGR5). Yathindra Maruthi Prasad, et al. Int J Mol Sci. 2026 Apr;27(7). PMC13073596, F1

Proposed mechanism of TGR5-mediated anti-inflammatory signalling. TGR5 activation by known agonists, such as deoxycholic acid, induces Gαs-mediated stimulation of adenylate cyclase, leading to higher intracellular cAMP levels. Enhanced cAMP activates protein kinase A (PKA), which may modulate downstream signalling pathways, including AMPK activation and the suppression of mTORC1 activity, thereby decreasing the production of pro-inflammatory cytokines such as TNF-α and IL-6. In the present study, ergosterol was computationally predicted to bind to the TGR5 binding pocket. The downstream signalling pathway, as shown here, represents a hypothetical mechanism based on established TGR5 signalling. Experimental validation would be essential to confirm functional activation

Automatic matches of the figure's words to Homo sapiens gene names (unchecked): TSC2, TSC1, DEPTOR, MLST8, RHEB, TNF
